A drug group

Class
* Neuropsychiatric agent
* DG01491  Muscarinic cholinergic receptor antagonist

Name of this drug group: Methylatropine
KEGG drug group DG01242

Members
* D01077  Methylatropine nitrate (USAN); Atropine methonitrate (JAN/INN)
* D03814  Atropine methylbromide (JAN)

Comment
* ATC code: A03BB02
